Ortholog: Simplexvirus envelope glycoprotein L
KEGG ortholog K19435
Symbol: gL, UL1

Pathways:
Virion - Herpesvirus (map03266)
Herpes simplex virus 1 infection (map05168)

Functional classification:
KEGG Orthology (KO) > Brite Hierarchies > Viral protein families > Viral proteins
KEGG Orthology (KO) > Brite Hierarchies > Viral protein families > Viral fusion proteins
Viral proteins > dsDNA viruses > Human herpes simplex virus 1/2
Viral fusion proteins > Class III fusion proteins > Herpesviridae
Virus entry [br03220.html] > Viral entry protein - human receptor protein interactions

References:
Gianni T et al. Herpes simplex virus gD forms distinct complexes with fusion executors gB and gH/gL in part through the C-terminal profusion domain. J Biol Chem 284:17370-82 (2009) doi:10.1074/jbc.M109.005728
Gianni T et al. Dissociation of HSV gL from gH by alphavbeta6- or alphavbeta8-integrin promotes gH activation and virus entry. Proc Natl Acad Sci U S A 112:E3901-10 (2015) doi:10.1073/pnas.1506846112
